Morphogenesis induced by perturbation of cell-cycle or proteostasis signals through the cAMP-PKA pathway
Functional connections between cell cycle and proteostasis in the regulation of Candida albicans morphogenesis. Saif Hossain, et al. Cell Rep. ;34(8):108781-108781. PMC7971348, F4

(A) Signaling through the cAMP-PKA pathway is required for filamentation in response to many cues.(B) Disrupting cell-cycle progression by treating with the DNA synthesis inhibitor hydroxyurea (in purple), depleting the checkpoint protein Rad52 (in blue), or loss of the polo-like kinase Cdc5 (in green) induces filamentation in a manner that depends on the adenyl-cyclase Cyr1 but is independent of the PKA transcription factor Efg1, implicating PKA targets that remain to be identified. Filaments induced by hydroxyurea treatment, but not Cdc5 depletion, also require Ras1. The dependence of filaments induced by depletion of Rad52 on Ras1 is unknown (indicated with dotted lines). Hyphal growth in response to depletion of Cln3 requires signaling through Cyr1 but has only moderate dependence on Ras1 and Efg1 (indicated by dashed lines).(C) Filamentation induced by inhibition of Hsp90 (in orange) or the proteasome (in yellow) or by depletion of Hsf1 (in red) requires signaling through Ras1, Cyr1, and the PKA subunits Tpk1 and Tpk2. Although filaments induced by Hsf1 depletion depend on Efg1, inhibition of Hsp90 or the proteasome induces filamentation through additional, unknown transcription factors downstream of PKA. Hsf1 overexpression (in pink) induces filamentation independently of cAMP-PKA signaling but requires Efg1.

Possible Homo sapiens genes, matched automatically to the figure's text: HSF1, RAD52
